Text mining of the figure suggests these Homo sapiens genes: SMAD2, SMAD4, SMAD3

Caption: TGF-β1 signaling pathway. TGF-β receptors phosphorylate intracellular SMAD proteins following ligand-binding. SMAD2 is phosphorylated by TGF-β receptor I and subsequently forms a complex with SMAD3 and the co-SMAD SMAD4. This complex is then transported into the nucleus where it binds an SBE and induces the transcription of TGF-β-dependent genes. I-SMAD may bind TGF-β receptor I and attenuate pathway activation. TGF-β, transforming growth factor β; I-SMAD, inhibitory SMAD; SBE, SMAD binding element; P, phosphorylated.
Paper: Advances in targeting the transforming growth factor β1 signaling pathway in lung cancer radiotherapy. Zhonghua Lu, et al. Oncol Lett. 2017 Nov;14(5):5681-5687. PMC5661375, F1
Pathway figure: TGFB1 signaling pathway
